# PPP1R2
Type: protein
Organism: Homo sapiens
Identifier: P41236
Protein name: Protein phosphatase inhibitor 2

Targets:
1. PPP1R2 down-regulates PP1 (protein family) by binding. PMID 18250156
2. PPP1R2 down-regulates PPP1CA by binding. PMID 18250156